# (iso)eugenol O-methyltransferase
EC 2.1.1.146
Class: Transferases > Transferring one-carbon groups > Methyltransferases
Systematic name: S-adenosyl-L-methionine:isoeugenol O-methyltransferase

## Reaction
* S-adenosyl-L-methionine + isoeugenol = S-adenosyl-L-homocysteine + isomethyleugenol

## Reactions in KEGG
* Eugenol + S-Adenosyl-L-methionine <=> Methyleugenol + S-Adenosyl-L-homocysteine (R10250)
* Chavicol + S-Adenosyl-L-methionine <=> Estragole + S-Adenosyl-L-homocysteine (R10251)
* S-Adenosyl-L-methionine + Isoeugenol <=> S-Adenosyl-L-homocysteine + Methylisoeugenol (R07240)

## Substrates
* S-adenosyl-L-methionine; isoeugenol

## Products
* S-adenosyl-L-homocysteine; isomethyleugenol

## Pathways
* Phenylpropanoid biosynthesis (map00940)
* Biosynthesis of secondary metabolites (map01110)

## Comment
* Acts on eugenol and chavicol as well as isoeugenol.

## Orthologs
* (iso)eugenol O-methyltransferase (IEMT1, K17057)
* eugenol/chavicol O-methyltransferase (EOMT1, CVOMT1, K17058)

## History
* EC 2.1.1.146 created 2002

## References
* Wang J and Pichersky E. Characterization of S-adenosyl-L-methionine:(iso)eugenol O-methyltransferase involved in floral scent production in Clarkia breweri. Arch Biochem Biophys 349:153-60 (1998) PMID:9439593
* Gang DR et al. Characterization of phenylpropene O-methyltransferases from sweet basil: facile change of substrate specificity and convergent evolution within a plant O-methyltransferase family. Plant Cell 14:505-19 (2002) PMID:11884690
